Subnetworks of special pathogenic pathways corresponded to different metastasis lesions
Effects of somatic alterations at pathway level are more mechanism‐explanatory and clinically applicable to quantity of liver metastases of colorectal cancer. Zhong‐guo Zhang, et al. Cancer Med. 2019 Aug;8(10):4732-4742. PMC6712451, F5

Subnetworks of special pathogenic pathways corresponded to different metastasis lesions. The key pathogenic pathways in single metastases were RUNX1 regulating genes involved in megakaryocyte differentiation and platelet function signaling (A), Nuclear signaling by ERBB4 (B) and GRB2/SHC events in ERBB2 signaling (C); The key pathogenic pathways in multiple metastases were SMAD2/SMAD3:SMAD4 heterotrimer regulating transcription (D) and RUNX3 regulating WNT signaling (E); The key pathogenic pathway in diffused metastases was Cargo recognition for clathrin‐mediated endocytosis (F). All correlations between genes and cell phenotypes (such as proliferation, migration, inflammatory response, and so on) were determined using Gene Ontology

Candidate Homo sapiens genes, from OCR of the figure and alias matching: STAT5A, NRAS, KMT2D, KMT2B, GFAP, ERBB2, EGF, NCOR1, THBS1, KMT2C, KAT2B, NRG1, TNRC6A, ASH2L, KRAS, HBEGF, RUNX1, TNRC6C, GATA1, HRAS, SMAD7, RUNX3, RNF111, SMAD4, LEF1, TGIF1, SMAD3, EGFR, SMAD2, WNT5A, CFTR, RBL1, MYC, AGFG1, APOB, AGTR1, FZD4, ERBB4
